SDT1 (SGD:S000003192)
Organism: Saccharomyces cerevisiae S288C
Type: Gene Ontology causal activity model

Annotated activities:
- SDT1 acts in pyrimidine nucleobase metabolic process [mutant phenotype: PMID 11934891]
- SDT1 has nucleotidase activity [direct assay: PMID 11934891]
Other statements:
- SDT1 has no recorded location [no data found: GO_REF:0000015]